Curated chemical-gene interactions, Comparative Toxicogenomics Database
Organism: Gallus gallus

The compound results in decreased expression of mRNA:
- CDH5, IGF2, KDR, NRP1, PGF, VEGFA (PMID 26179615)

The compound results in increased expression of mRNA:
- ANGPT1, ANGPT2, CDKN1A (PMID 26179615)
- TPH2 (PMID 22449533)

The compound results in decreased expression of protein:
- GJA1, GJA5, GJC1 (PMID 26304238)

Interactions in context:
- benzyloxycarbonylleucyl-leucyl-leucine aldehyde inhibits the reaction [the compound results in decreased expression of GJA1 protein] (PMID 26304238)
- Chloroquine inhibits the reaction [the compound results in decreased expression of GJA1 protein] (PMID 26304238)
- leupeptin inhibits the reaction [the compound results in decreased expression of GJA1 protein] (PMID 26304238)
- benzyloxycarbonylleucyl-leucyl-leucine aldehyde inhibits the reaction [the compound results in decreased expression of GJA5 protein] (PMID 26304238)
- Chloroquine inhibits the reaction [the compound results in decreased expression of GJA5 protein] (PMID 26304238)
- leupeptin inhibits the reaction [the compound results in decreased expression of GJA5 protein] (PMID 26304238)
- benzyloxycarbonylleucyl-leucyl-leucine aldehyde inhibits the reaction [the compound results in decreased expression of GJC1 protein] (PMID 26304238)
- Chloroquine inhibits the reaction [the compound results in decreased expression of GJC1 protein] (PMID 26304238)
- leupeptin inhibits the reaction [the compound results in decreased expression of GJC1 protein] (PMID 26304238)

Effects on cell and tissue processes:
- Ascorbic Acid inhibits the reaction [the compound results in decreased angiogenesis], in Embryo, Nonmammalian, Chorioallantoic Membrane (PMID 26179615)
- Ascorbic Acid inhibits the reaction [the compound results in decreased angiogenesis], in Embryo, Nonmammalian, Chick Embryo (PMID 26179615)
- the compound results in decreased angiogenesis, in Embryo, Nonmammalian, Yolk Sac (PMID 26179615)
- the compound results in decreased angiogenesis, in Embryo, Nonmammalian, Chorioallantoic Membrane (PMID 26179615)
- the compound results in decreased angiogenesis, in Embryo, Nonmammalian, Chick Embryo (PMID 26179615)
- the compound results in increased apoptotic process, in Embryo, Nonmammalian, Chorioallantoic Membrane (PMID 26179615)
- the compound results in increased apoptotic process, in Embryo, Nonmammalian, Chick Embryo (PMID 26179615)
- the compound results in increased apoptotic process, in Embryo, Nonmammalian, Yolk Sac (PMID 26179615)
- benzyloxycarbonylleucyl-leucyl-leucine aldehyde inhibits the reaction [the compound results in decreased cardiac muscle cell contraction], in Embryo, Nonmammalian, Myocytes, Cardiac, Cells, Cultured (PMID 26304238)
- the compound results in decreased cardiac muscle cell contraction, in Embryo, Nonmammalian, Myocytes, Cardiac, Cells, Cultured (PMID 26304238)
- Chloroquine inhibits the reaction [the compound results in decreased cardiac muscle cell contraction], in Embryo, Nonmammalian, Myocytes, Cardiac, Cells, Cultured (PMID 26304238)
- leupeptin inhibits the reaction [the compound results in decreased cardiac muscle cell contraction], in Embryo, Nonmammalian, Myocytes, Cardiac, Cells, Cultured (PMID 26304238)
- the compound results in decreased cell population proliferation, in Embryo, Nonmammalian, Chorioallantoic Membrane (PMID 26179615)
- the compound results in decreased cell population proliferation, in Embryo, Nonmammalian, Chick Embryo (PMID 26179615)
- the compound results in decreased cell population proliferation, in Embryo, Nonmammalian, Yolk Sac (PMID 26179615)
- the compound results in decreased glutathione peroxidase activity, in Embryo, Nonmammalian, Chorioallantoic Membrane (PMID 26179615)
- the compound results in decreased glutathione peroxidase activity, in Embryo, Nonmammalian, Chick Embryo (PMID 26179615)
- the compound results in increased lipid catabolic process, in Embryo, Nonmammalian, Chorioallantoic Membrane (PMID 26179615)
- the compound results in increased lipid catabolic process, in Embryo, Nonmammalian, Chick Embryo (PMID 26179615)

Compound: Caffeine (MeSH D002110)
